Curated chemical-gene interactions, Comparative Toxicogenomics Database
Organism: Rattus

The compound results in increased expression of protein:
- CCND2, GAD1, GAD2 (PMID 15379904)

The compound affects the expression of protein:
- BAD, BCL2 (PMID 15379904)

The compound results in increased expression of mRNA:
- PTGES (PMID 15379904)

Compound: Valproic Acid (MeSH D014635)
